A KEGG ortholog group

## Diseases
Hypomyelinating leukodystrophy (H00679)

## Functional classification
KEGG Orthology (KO) > Brite Hierarchies > Protein families: signaling and cellular processes > Transporters
Transporters > Solute carrier family (SLC) > SLC35: Nucleoside-sugar transporter

Name of this ortholog: solute carrier family 35 (adenosine 3'-phospho 5'-phosphosulfate transporter), member B2
KEGG ortholog K15276
Symbol: SLC35B2, PAPST1

## Genes in model organisms
Homo sapiens (human): SLC35B2
Mus musculus (house mouse): Slc35b2
Drosophila melanogaster (fruit fly): sll
Caenorhabditis elegans (nematode): pst-1
Arabidopsis thaliana (thale cress): UTR5, AT5G59740
Rattus norvegicus (rat): Slc35b2
Danio rerio (zebrafish): slc35b2
Oryza sativa japonica (Japanese rice): 4337618

## Cross-references
GO: 0046964
TC: 2.A.7.11.2 2.A.7.11.3

## References
Ishida N and Kawakita M. Molecular physiology and pathology of the nucleotide sugar transporter family (SLC35). Pflugers Arch 447:768-75 (2004) PMID:12759756
Kamiyama S et al. Molecular cloning and identification of 3'-phosphoadenosine 5'-phosphosulfate transporter. J Biol Chem 278:25958-63 (2003) PMID:12716889
